SMG-1-Upf1-eRF1-eRF3 complex (SURF)

Organism: Homo sapiens

Subunits
Eukaryotic peptide chain release factor subunit 1 (ETF1, UniProt P62495). Directs the termination of nascent peptide synthesis (translation) in response to the termination codons UAA, UAG and UGA
Serine/threonine-protein kinase SMG1 (SMG1, UniProt Q96Q15), EC 2.7.11.1. Serine/threonine protein kinase involved in both mRNA surveillance and genotoxic stress response pathways. Recognizes the substrate consensus sequence [ST]-Q. Plays a central role in nonsense-mediated decay (NMD) of mRNAs containing premature stop codons by phosphorylating UPF1/RENT1. Acts as part of the SMG1C complex, a mRNA surveillance complex that recognizes and degrades mRNAs containing premature translation termination codons (PTCs). The complex probably acts by associating with ribosomes during tranlation termination on mRNPs. If an exon junction complex (EJC) is located 50-55 or more nucleotides downstream from the termination codon, it phosphorylates UPF1/RENT1, triggering nonsense-mediated decay (NMD). Also acts as a genotoxic stress- activated protein kinase that displays some functional overlap with ATM. Can phosphorylate TP53/p53 and is required for optimal TP53/p53 activation after cellular exposure to genotoxic stress. Its depletion leads to spontaneous DNA damage and increased sensitivity to ionizing radiation (IR). May activate PRKCI but not PRKCZ
Regulator of nonsense transcripts 1 (UPF1, UniProt Q92900), EC 3.6.4.-. RNA-dependent helicase and ATPase required for nonsense-mediated decay (NMD) of mRNAs containing premature stop codons. Is recruited to mRNAs upon translation termination and undergoes a cycle of phosphorylation and dephosphorylation; its phosphorylation appears to be a key step in NMD. Recruited by release factors to stalled ribosomes together with the SMG1C protein kinase complex to form the transient SURF (SMG1-UPF1-eRF1-eRF3) complex. In EJC-dependent NMD, the SURF complex associates with the exon junction complex (EJC) (located 50-55 or more nucleotides downstream from the termination codon) through UPF2 and allows the formation of an UPF1-UPF2-UPF3 surveillance complex which is believed to activate NMD. Phosphorylated UPF1 is recognized by EST1B/SMG5, SMG6 and SMG7 which are thought to provide a link to the mRNA degradation machinery involving exonucleolytic and endonucleolytic pathways, and to serve as adapters to protein phosphatase 2A (PP2A), thereby triggering UPF1 dephosphorylation and allowing the recycling of NMD factors. UPF1 can also activate NMD without UPF2 or UPF3, and in the absence of the NMD-enhancing downstream EJC indicative for alternative NMD pathways. Plays a role in replication-dependent histone mRNA degradation at the end of phase S; the function is independent of UPF2. For the recognition of premature termination codons (PTC) and initiation of NMD a competitive interaction between UPF1 and PABPC1 with the ribosome-bound release factors is proposed. The ATPase activity of UPF1 is required for disassembly of mRNPs undergoing NMD. Essential for embryonic viability.